Palmitoyl-lipid (cpd36183) in ModelSEED biochemistry

formula C16H31OR, charge 0; SMILES *C(=O)CCCCCCCCCCCCCCC

Synonyms: a [glycerolipid]-palmitate

MetaCyc Palmitoyl-lipid

Consumed in:
- O2 + 2 H+ + 2 Reduced-ferredoxins + Palmitoyl-lipid <=> 2 H2O + 2 Oxidized-ferredoxins + Palmitoleoyl-lipid (rxn43225)
- O2 + 2 H+ + 2 Reduced-ferredoxins + Palmitoyl-lipid <=> 2 H2O + 2 Oxidized-ferredoxins + Lipid-3E-hexadecenoate (rxn43586)
- O2 + 2 H+ + 2 Reduced-ferredoxins + Palmitoyl-lipid <=> 2 H2O + 2 Oxidized-ferredoxins + CPD-17294 (rxn43587)